# NrdR regulon

Organism: Streptococcus thermophilus CNRZ1066
Source: RegPrecise 3
Regulator type: Transcription factor
Regulation mode: repressor
Size: 7 genes in 2 operons
Method: comparative genomics reconstruction; positions are relative to the first gene's start codon

Regulated operons:
Operon ndrH-nrdE-nrdF
  Sites: ACACAAGATATAGGGT at -153 (score 5.2); ACACAAAATATTGTAT at -121 (score 5.3)
  ndrH (str1269): Glutaredoxin-like protein NrdH
  nrdE (str1270): Ribonucleotide reductase of class Ib (aerobic), alpha subunit (EC 1.17.4.1)
  nrdF (str1271): Ribonucleotide reductase of class Ib (aerobic), beta subunit (EC 1.17.4.1)
Operon nrdD-SDEG_2077-SAG2083-nrdG
  Sites: AATCAATATATAGTGG at -103 (score 5); CCACAATATATTGATT at -71 (score 5.5)
  nrdD (str1963): Ribonucleotide reductase of class III (anaerobic), large subunit (EC 1.17.4.2)
  SDEG_2077 (str1964): Conserved hypothetical protein
  SAG2083 (str1965): Predicted acetyltransferase (EC 2.3.1.-)
  nrdG (str1966): Ribonucleotide reductase of class III (anaerobic), activating protein (EC 1.97.1.4)

Biological process: Deoxyribonucleotide biosynthesis
Effector: Deoxyribonucleotides
Regulator family: NrdR
Regulator locus tag: str0319
Regulog: NrdR - Streptococcaceae
